SynGO synapse annotation of Cd47
GO-CAM causal activity model. Organism: Mus musculus.
Rationale: "Super-resolution imaging using structured illumination microscopy (SIM) revealed that CD47 colocalized with 25% of RGC synapses in the core region of the P5 dLGN and that it colocalized with pre- and postsynaptic markers Vglut2 and Homer1, respectively (Figures 1C and S1B). Moreover, we observed CD47 in acutely isolated synaptosomes using immunostaining (Figures S6A and S6B). Consistent with presynaptic localization of CD47 to RGC inputs in the dLGN, fluorescence in situ hybridization (FISH) showed that Cd47 is expressed by cells in the ganglion cell layer (GCL) of the retina that are also positive for neuronal marker neuron-specific enolase (NSE) (Figures D and S1C), which include the presynaptic RGCs that project to the dLGN. Taken together, these results demonstrate that CD47 is localized to synapses and highly enriched in the dLGN during peak pruning, indicating that CD47 is present at the right time and place to regulate microglial engulfment during development.". Experimental description: M&M: "Immunohistochemistry Immunohistochemistry was performed as described in Schafer et al., 2012. Briefly, brains and eyes were harvested from mice following"

Annotated activities:
1. activity of Cd47 [cell fractionation, immunodetection assay, knockout, super-resolution microscopy: PMID 30308165]
   occurs in: presynapse (part of glutamatergic synapse (part of dorsal plus ventral thalamus)) [PMID 30308165]
2. activity of Cd47 [cell fractionation, immunodetection assay, knockout, super-resolution microscopy: PMID 30308165]
   occurs in: presynapse (part of glutamatergic synapse (part of retina)) [PMID 30308165]

Gene products: Cd47